Pathway figure: The Primary Cilium: A Signaling Center During Vertebrate Development
Paper: The Primary Cilium: A Signaling Center During Vertebrate Development. Sarah C. Goetz, et al. Nat Rev Genet. ;11(5):331-344. PMC3121168, F4
Text mining of the figure suggests these Drosophila melanogaster genes: hh, smo, fu, Cir, cia

Caption: a | Modulation of protein complex structure and localization in Drosophila by Hh. In the absence of ligand, Ptch prevents translocation of Smo to the plasma membrane. A microtubule-associated complex including Cos2, Fu, Sufu and Ci recruits kinases including PKA, CK1, GSK3β that promote the processing of Ci into its repressor form (CiR)–. Sufu may also associate with full length Ci to prevent its translocation to the nucleus. Upon activation of the pathway, Smo moves to the plasma membrane, and the Fu-Cos2 complex associates with the C-terminal tail of Smo resulting in the release of Ci. Pathway activation also inactivates the negative regulator–. b | In vertebrate Hh signaling, signal transduction takes place within cilia, but the behavior of protein complexes may parallel that in Drosophila. In the absence of ligand, Ptch localizes to the cilium, and is thought to block the entry of Smo into cilia. Kif7 (the Cos2 homologue) localizes to the base of the cilium where it may form a complex Gli proteins and other pathway components. Kif7 at the cilium base prevents Gli enrichment within the cilium and promotes processing of GliR. Upon activation of the pathway, Smo moves to the ciliary membrane and Kif7 translocates into the cilium thereby promoting Gli2 accumulation at the cilium tip, . Kif7 at the cilia tip may also block the function of Sufu. Activated Gli is transported out of the cilium by Dynein and IFT particles.
